Caption: Exercise boosts irisin and helps PD treatment. When the human body engages in exercise, muscle cells are stimulated to secrete PGC1-α, which further promotes the expression of FNCD5. The irisin released by FNCD5 can cross the damaged blood–brain barrier and enter the brain, triggering a series of protective mechanisms. In terms of inhibiting neuroinflammation, irisin activates the AMPK signaling pathway, decreases the level of ROS (reactive oxygen species), and increases the expression of OGG1 (8–oxoguanine DNA glycosylase 1). Meanwhile, it activates the Nrf2–GPX4 pathway. Together, they inhibit ferroptosis. In addition, the levels of inflammatory factors decrease, and the AKT/P13k and ERK1/2 signaling pathways are also activated to update mitochondrial function, thereby reducing neuroinflammation. In the aspect of regulating α-synuclein (α-syn) metabolism, irisin reduces the number of phosphorylated serine on α-syn, prevents the aggregation of pathological α-syn, and promotes its degradation by lysosomes, thus alleviating the pathological accumulation of α–syn in the brain
Paper: Exercise as a multitarget therapy: modulating myokines, neurotrophins, and inflammation in Parkinson’s disease. Wei-Qi Li, et al. Front Aging Neurosci. 2025;17(NA). PMC12417431, F1
Pathway figure: Exercise boosts irisin and helps PD treatment
